Organism: Chloroherpeton thalassium (strain ATCC 35110 / GB-78)

Sub-pathway: L-valine from pyruvate
Step 2 of 4: Ketol-acid reductoisomerase (NADP(+)), gene ilvC (Ctha_1629), UniProt B3QSP0, EC 1.1.1.86
  (2R)-2,3-dihydroxy-3-methylbutanoate + NADP(+) = (2S)-2-acetolactate + NADPH + H(+) [RHEA:22068]
  (2R,3R)-2,3-dihydroxy-3-methylpentanoate + NADP(+) = (S)-2-ethyl-2-hydroxy-3-oxobutanoate + NADPH + H(+) [RHEA:13493]
  Cofactors: Mg(2+)
  Function: Involved in the biosynthesis of branched-chain amino acids (BCAA). Catalyzes an alkyl-migration followed by a ketol-acid reduction of (S)-2-acetolactate (S2AL) to yield (R)-2,3-dihydroxy-isovalerate. In the isomerase reaction, S2AL is rearranged via a Mg-dependent methyl migration to produce 3-hydroxy-3-methyl-2-ketobutyrate (HMKB). In the reductase reaction, this 2-ketoacid undergoes a metal-dependent reduction by NADPH to yield (R)-2,3-dihydroxy-isovalerate.
  Evidence for the pathway: by sequence model
Step 3 of 4: Dihydroxy-acid dehydratase, gene ilvD (Ctha_1632), UniProt B3QSP3, EC 4.2.1.9
  (2R)-2,3-dihydroxy-3-methylbutanoate => 3-methyl-2-oxobutanoate + H2O [RHEA:24809]
  (2R,3R)-2,3-dihydroxy-3-methylpentanoate => (S)-3-methyl-2-oxopentanoate + H2O [RHEA:27694]
  Cofactors: [2Fe-2S] cluster, Mg(2+)
  Evidence for the pathway: by sequence model

Pathway: L-valine biosynthesis (amino-acid biosynthesis) in Chloroherpeton thalassium (strain ATCC 35110 / GB-78).
